dre-let-7d-5p
Danio rerio, miRTarBase

Content: experimentally tested microRNA to target interactions; genes are those of the organism named

Weak evidence from In situ hybridization, qRT-PCR, PMID 24751937 (1):
prkaa1
